# L-serine:glyoxylate aminotransferase
KEGG reaction R00588

[Equation]
L-Serine + Glyoxylate <=> Hydroxypyruvate + Glycine

[Compounds]
* Glycine (C00037, C2H5NO2)
* Glyoxylate (C00048, C2H2O3)
* L-Serine (C00065, C3H7NO3)
* Hydroxypyruvate (C00168, C3H4O4)

[Substrate-product pairs]
* L-Serine / Hydroxypyruvate (RC00006)
* Glycine / Glyoxylate (RC00018)

[Pathways]
* Glycine, serine and threonine metabolism (map00260)
* Glyoxylate and dicarboxylate metabolism (map00630)
* Methane metabolism (map00680)
* Metabolic pathways (map01100)
* Biosynthesis of secondary metabolites (map01110)
* Microbial metabolism in diverse environments (map01120)
* Carbon metabolism (map01200)

[Modules]
* Formaldehyde assimilation, serine pathway (M00346)
* Photorespiration (M00532)

[Enzymes]
* serine---glyoxylate transaminase (EC 2.6.1.45)

[Orthologs]
* alanine-glyoxylate transaminase / serine-glyoxylate transaminase / serine-pyruvate transaminase (AGXT, K00830): human AGXT; budding yeast AGX1; Arabidopsis AGT

[Cross-references]
* RHEA: 19128
